Pathway figure: Identification of key gene networks controlling polysaccharide accumulation in different tissues of Polygonatum cyrtonema Hua by integrating metabolic phenotypes and gene expression profiles
Paper: Identification of key gene networks controlling polysaccharide accumulation in different tissues of Polygonatum cyrtonema Hua by integrating metabolic phenotypes and gene expression profiles. Longsheng Chen, et al. Front Plant Sci. 2022;13:1012231. PMC9558278, F2
Candidate Homo sapiens genes, from OCR of the figure and alias matching: GPI, GLC1P, UGP2, GALE, UGDH, MPI, GMDS

Caption: The proposed pathway for the biosynthesis of polysaccharides in Polygonatum cyrtonema. 3-phosphoglycerate, PGA; Triose phosphate, TrioseP; Glyceraldehyde-3-phosphate, GAP; fructose-1,6-diphosphatase, Fru1,6P; Fructose 6-phosophate, Fru-6P; Sucrose 6-phosophate, S6P; Glucose, Glc; Fructose, Fru; Glucose 6-phosophate, Glc-6P; Glucose 1-phosophate, Glc1P; Sucrose 6′-phosophate, S6′P; Uridine diphosphate glucose, UDP-G; Mannose-6-phosphate, Man6P; Mannose-1-phosphate, Man1P; Guanosine diphosphate mannose, GDP-Man; UDP-4keto-D-rhamnose, GDP-4keto-D-Rha; Guanosine diphosphate fucose, GDP-Fuc; UDP-glucuronic acid, UDP-GlcA; UDP-D-xylose, UDP-D-xyl; UDP-L-arabinose, UDP-L-Ara; UDP-galactose, UDP-Gal; UDP-4-keto-6-deoxy-D-Glucose, UDP-4-keto-6-deoxy-D-Glc; UDP-4-keto-rhamnose, UDP-4-keto-Rha; UDP-rhamnose, UDP-Rha; fructose-bisphosphate aldolase, ALDO; fructose-1,6-bisphosphatase, FBP; glucose-6-phosphate isomerase, GPI; phosphoglucomutase, PGM; UTP-glucose-1-phosphate uridylyltransferase, UGP2; sucrose synthase, SUS; sucrose PTS system EIIBCA or EIIBC component, scrA; sucrose-phosphate synthase, SPS; sucrose-6-phosphatase, SPP; invertase, INV; sucrose synthase, SUS; hexokinase, HK; fructokinase, scrK; mannose-6-phosphate isomerase, MPI; phosphomannomutase, PMM; mannose-1-phosphate guanylyltransferase, GMPP; GDPmannose 4,6-dehydratase, GMDS; GDP-L-fucose synthase, TSTA3; UDP-glucose 4-epimerase, GALE; UDP-glucose 6-dehydrogenase, UGDH; UDP-apiose/xylose synthase, AXS; UDP-arabinose 4-epimerase, UXE; UDP-glucose 4,6-dehydratase, RHM; 3,5-epimerase/4-reductase, UER1.
